Lipopolysaccharide biosynthesis in Shigella flexneri

Class: Bacterial outer membrane biogenesis

Member: Bifunctional polymyxin resistance protein ArnA, gene arnA (SF2334), UniProt Q83QT8, EC 2.1.2.13, 1.1.1.305
  UDP-alpha-D-glucuronate + NAD(+) = UDP-beta-L-threo-pentopyranos-4-ulose + CO2 + NADH [RHEA:24702]
  UDP-4-amino-4-deoxy-beta-L-arabinose + (6R)-10-formyltetrahydrofolate = UDP-4-deoxy-4-formamido-beta-L-arabinose + (6S)-5,6,7,8-tetrahydrofolate + H(+) [RHEA:24706]
  Function: Bifunctional enzyme that catalyzes the oxidative decarboxylation of UDP-glucuronic acid (UDP-GlcUA) to UDP-4-keto-arabinose (UDP-Ara4O) and the addition of a formyl group to UDP-4-amino-4-deoxy-L-arabinose (UDP-L-Ara4N) to form UDP-L-4-formamido-arabinose (UDP-L-Ara4FN). The modified arabinose is attached to lipid A and is required for resistance to polymyxin and cationic antimicrobial peptides.
  Evidence for the pathway: by sequence model
Member: UDP-4-amino-4-deoxy-L-arabinose--oxoglutarate aminotransferase, gene arnB (SF2332), UniProt Q83QT9, EC 2.6.1.87
  UDP-4-amino-4-deoxy-beta-L-arabinose + 2-oxoglutarate = UDP-beta-L-threo-pentopyranos-4-ulose + L-glutamate [RHEA:24710]
  Cofactors: pyridoxal 5'-phosphate
  Function: Catalyzes the conversion of UDP-4-keto-arabinose (UDP-Ara4O) to UDP-4-amino-4-deoxy-L-arabinose (UDP-L-Ara4N). The modified arabinose is attached to lipid A and is required for resistance to polymyxin and cationic antimicrobial peptides.
  Evidence for the pathway: by sequence model
Member: Undecaprenyl-phosphate 4-deoxy-4-formamido-L-arabinose transferase, gene arnC (SF2333), UniProt Q7UC63, EC 2.4.2.53
  UDP-4-deoxy-4-formamido-beta-L-arabinose + di-trans,octa-cis-undecaprenyl phosphate = 4-deoxy-4-formamido-alpha-L-arabinopyranosyl di-trans,octa-cis-undecaprenyl phosphate + UDP [RHEA:27722]
  Location: Cell inner membrane; Multi-pass membrane protein
  Function: Catalyzes the transfer of 4-deoxy-4-formamido-L-arabinose from UDP to undecaprenyl phosphate. The modified arabinose is attached to lipid A and is required for resistance to polymyxin and cationic antimicrobial peptides.
  Evidence for the pathway: by sequence model
Member: Probable 4-deoxy-4-formamido-L-arabinose-phosphoundecaprenol deformylase ArnD, gene arnD (SF2335), UniProt Q83KB7, EC 3.5.1.n3
  4-deoxy-4-formamido-alpha-L-arabinopyranosyl di-trans,octa-cis-undecaprenyl phosphate + H2O = 4-amino-4-deoxy-alpha-L-arabinopyranosyl di-trans,octa-cis-undecaprenyl phosphate + formate [RHEA:27734]
  Function: Catalyzes the deformylation of 4-deoxy-4-formamido-L-arabinose-phosphoundecaprenol to 4-amino-4-deoxy-L-arabinose-phosphoundecaprenol. The modified arabinose is attached to lipid A and is required for resistance to polymyxin and cationic antimicrobial peptides.
  Evidence for the pathway: by sequence model
Member: Probable 4-amino-4-deoxy-L-arabinose-phosphoundecaprenol flippase subunit ArnE, gene arnE (SF2336.1), UniProt Q7UC61
  Location: Cell inner membrane; Multi-pass membrane protein
  Function: Translocates 4-amino-4-deoxy-L-arabinose-phosphoundecaprenol (alpha-L-Ara4N-phosphoundecaprenol) from the cytoplasmic to the periplasmic side of the inner membrane.
  Evidence for the pathway: by sequence model
Member: Probable 4-amino-4-deoxy-L-arabinose-phosphoundecaprenol flippase subunit ArnF, gene arnF (SF2337), UniProt Q83KB5
  Location: Cell inner membrane; Multi-pass membrane protein
  Function: Translocates 4-amino-4-deoxy-L-arabinose-phosphoundecaprenol (alpha-L-Ara4N-phosphoundecaprenol) from the cytoplasmic to the periplasmic side of the inner membrane.
  Evidence for the pathway: by sequence model
Member: UTP--glucose-1-phosphate uridylyltransferase, gene galF (SF2105), UniProt P37776, EC 2.7.7.9
  alpha-D-glucose 1-phosphate + UTP + H(+) = UDP-alpha-D-glucose + diphosphate [RHEA:19889]
Member: UTP--glucose-1-phosphate uridylyltransferase, gene galU (SF1236), UniProt P0AEP6, EC 2.7.7.9
  alpha-D-glucose 1-phosphate + UTP + H(+) = UDP-alpha-D-glucose + diphosphate [RHEA:19889]
  Cofactors: Mg(2+)
Member: 2-dehydro-3-deoxyphosphooctonate aldolase, gene kdsA (SF1218), UniProt P0A716, EC 2.5.1.55
  D-arabinose 5-phosphate + phosphoenolpyruvate + H2O = 3-deoxy-alpha-D-manno-2-octulosonate-8-phosphate + phosphate [RHEA:14053]
  Location: Cytoplasm
Member: 3-deoxy-manno-octulosonate cytidylyltransferase, gene kdsB (SF0914), UniProt Q83LN8, EC 2.7.7.38
  3-deoxy-alpha-D-manno-oct-2-ulosonate + CTP = CMP-3-deoxy-beta-D-manno-octulosonate + diphosphate [RHEA:23448]
  Location: Cytoplasm
  Evidence for the pathway: by sequence model
Member: 3-deoxy-D-manno-octulosonate 8-phosphate phosphatase KdsC, gene kdsC (SF3238), UniProt P67654, EC 3.1.3.45
  3-deoxy-alpha-D-manno-2-octulosonate-8-phosphate + H2O = 3-deoxy-alpha-D-manno-oct-2-ulosonate + phosphate [RHEA:11500]
  Cofactors: Mg(2+)
  Evidence for the pathway: by similarity
Member: Arabinose 5-phosphate isomerase KdsD, gene kdsD (SF3237), UniProt Q83JF4, EC 5.3.1.13
  D-arabinose 5-phosphate = D-ribulose 5-phosphate [RHEA:23104]
  Function: Involved in the biosynthesis of 3-deoxy-D-manno-octulosonate (KDO), a unique 8-carbon sugar component of lipopolysaccharides (LPSs). Catalyzes the reversible aldol-ketol isomerization between D-ribulose 5-phosphate (Ru5P) and D-arabinose 5-phosphate (A5P) (By similarity).
Member: Lipid A biosynthesis acyltransferase 1, gene lpxM1 (SF1865), UniProt P59198, EC 2.3.1.243
  an alpha-Kdo-(2->4)-alpha-Kdo-(2->6)-(acyl)-lipid IVA + a fatty acyl-[ACP] = an alpha-Kdo-(2->4)-alpha-Kdo-(2->6)-lipid A + holo-[ACP] [RHEA:69400]
  Location: Cell inner membrane; Single-pass membrane protein
  Evidence for the pathway: by sequence model
Member: Lipid A biosynthesis acyltransferase 2, gene lpxM2 (CP0238), UniProt O06659, EC 2.3.1.243
  an alpha-Kdo-(2->4)-alpha-Kdo-(2->6)-(acyl)-lipid IVA + a fatty acyl-[ACP] = an alpha-Kdo-(2->4)-alpha-Kdo-(2->6)-lipid A + holo-[ACP] [RHEA:69400]
  Location: Cell inner membrane; Single-pass membrane protein
  Evidence for the pathway: by sequence model
Member: Lipid A biosynthesis acyltransferase, gene lpxP (SF2444), UniProt P0ACV3, EC 2.3.1.242
  an alpha-Kdo-(2->4)-alpha-Kdo-(2->6)-lipid IVA + a fatty acyl-[ACP] = an acyl-alpha-Kdo-(2->4)-alpha-Kdo-(2->6)-lipid IVA + holo-[ACP] [RHEA:74287]
  Location: Cell inner membrane; Single-pass membrane protein
  Evidence for the pathway: by sequence model
Member: Putative O-antigen transporter, gene rfbE (SF2100), UniProt P37781
  Location: Cell inner membrane; Multi-pass membrane protein
  Function: Could be an O-antigen transporter.
Member: dTDP-rhamnosyl transferase RfbF, gene rfbF (SF2099), UniProt P37782, EC 2.4.-.-
Member: dTDP-rhamnosyl transferase RfbG, gene rfbG (SF2098), UniProt P37783, EC 2.4.-.-
Member: Bactoprenol-linked glucose translocase, gene rfbI (SF2096), UniProt P37785
  Location: Cell membrane; Multi-pass membrane protein
  Function: Involved in O antigen modification. Involved in the translocation of bactoprenol-linked glucose across the cytoplasmic membrane (By similarity).
Member: Protein RfbJ, gene rfbJ (SF2095), UniProt P37786
Member: Putative UDP-glucose 6-dehydrogenase, gene udg (SF2090), UniProt P37791, EC 1.1.1.22
  UDP-alpha-D-glucose + 2 NAD(+) + H2O = UDP-alpha-D-glucuronate + 2 NADH + 3 H(+) [RHEA:23596]
Member: Chain length determinant protein, gene wzzB (SF2089), UniProt P37792
  Location: Cell inner membrane; Multi-pass membrane protein
  Function: Confers a modal distribution of chain length on the O-antigen component of lipopolysaccharide (LPS). Gives rise to a reduced number of short chain molecules and increases in numbers of longer molecules.
